cephaelin
Homo sapiens, Comparative Toxicogenomics Database, MeSH C005963

Cephaelin results in decreased expression of protein:
- CCL2, CCL4, CCL5, CXCL8, VEGFA (PMID 20116850)

Cephaelin results in decreased expression of protein modified form:
- IL6R (PMID 20116850)
